SPC25 (SPC25, NDC80 kinetochore complex component, homolog (S. cerevisiae))
Signalling relations curated in SPIKE. Organism: Homo sapiens.

- Interacts with: NDC80 (Y2H) [PMID 14699129, 17145710]; SPC24 (Y2H) [PMID 14738735, 17145710]